An enzyme class
Reactions measured:
- L-Ribulose 5-phosphate <-> D-Xylulose 5-phosphate

EC 5.1.3.4, L-ribulose-5-phosphate 4-epimerase (SABIO-RK enzyme)
Other names: L-ribulose-5-phosphate 4-epimerase; phosphoribulose isomerase; ribulose phosphate 4-epimerase; L-ribulose-phosphate 4-epimerase; L-ribulose 5-phosphate 4-epimerase; AraD; L-Ru5P
Class: Isomerases > Racemases and epimerases > Acting on carbohydrates and derivatives